Fig. 1. Main metabolic pathway of prometryn in celery
Root exudation of prometryn and its metabolites from Chinese celery (Apium graveolens). Yingai Gui, et al. J Pestic Sci. 2022 Feb 20;47(1):1-7. PMC8931558, F1

Fig. 1. Main metabolic pathway of prometryn in celery.
